MNXR200216: isomaltulose synthase

Reaction: sucrose = trehalulose
Mass and charge balanced.
EC numbers: 5.4.99.11 (isomaltulose synthase)

The same reaction in each source database:
- MetaCyc RXN-23700: sucrose => trehalulose
